Relations of Homo sapiens QRSL1 in Comparative Toxicogenomics Database, through Pathway Commons
Pathway Commons computed the links between genes from records about chemicals. Many just mean that two genes share a chemical or a treatment in the cited papers.

QRSL1 is affected by (+)-catechin [PMID 24763279]; CGP 52608 [PMID 28238834]; Delta(9)-tetrahydrocannabinol [PMID 32103029]; aristolochic acid A [PMID 33212167]; bis(2-ethylhexyl) phthalate [PMID 31163220]; butanal [PMID 26079696]; cadmium atom [PMID 35301059]; cyclosporin A [PMID 20106945]; cylindrospermopsin [PMID 24921660]; dicrotophos [PMID 28302478]; formaldehyde [PMID 23649840]; pentanal [PMID 26079696]; perfluorononanoic acid [PMID 32588087].
QRSL1 is in a complex with RORA.